ctsR to disA operon
Bacillus subtilis 168, SubtiWiki

Genes in order:
1. ctsR (BSU_00830): transcription repressor
2. mcsA (BSU_00840): activator of McsB kinase activity
3. mcsB (BSU_00850): protein arginine kinase
4. clpC (BSU_00860): AAA unfoldase, ATPase subunit of the ClpC-ClpP protease
5. radA (BSU_00870): branch migration transferase, 6-O-methylguanine-DNA methyltransferase
6. disA (BSU_00880): DNA integrity scanning protein, has diadenylate cyclase activity

Repressed by: ctsR
Sigma factor: sigA, sigB, sigF, sigM
Activated by: spx
